*Ascorbate and aldarate metabolism in an unnamed organism
Subsystem of  (BioModels MODEL2408040003), a genome-scale metabolic model of an unnamed organism. It holds 1 reaction and 1 gene.

1. ascorbate-dependent peroxidase (ASCBPm), EC 1.11.1.11
   H + L_Ascorbate + Hydrogen_peroxide ⇌ 2 H2O + Dehydroascorbate  (mitochondria)
   Genes: LdBPK_340070